roquefortine C biosynthesis

Organisms with evidence: Penicillium chrysogenum
Source: MetaCyc
The source copy stores no step order; order and directions below are inferred from shared metabolites.

Identifier: PWY-7605
Pathway class: Alkaloid Biosynthesis
Part of: superpathway of roquefortine, meleagrin and neoxaline biosynthesis
Expected taxonomic range: Fungi

Reactions in order:
1. L-tryptophan + L-histidine + 2 ATP => histidyltryptophyldiketopiperazine + 2 AMP + 2 diphosphate + 2 H+ (EC 6.3.2.-; RXN-16124)
   enzyme: histidyltryptophyldiketopiperazine synthetase, gene not recorded
   enzyme: histidyltryptophyldiketopiperazine synthetase [Penicillium chrysogenum], encoded by roqA
2. histidyltryptophyldiketopiperazine + a reduced [NADPH-hemoprotein reductase] + oxygen => dehydrohistidyltryptophyldiketopiperazine + an oxidized [NADPH-hemoprotein reductase] + 2 H2O (EC 1.14.19.-; RXN-16125)
   enzyme: histidyltryptophyldiketopiperazine oxidoreductase, gene not recorded (protein cytochrome P450 roquefortine oxidoreductase)
   enzyme: cytochrome P450 dependent histidyltryptophanyldiketopiperazine oxidoreductase [Penicillium chrysogenum], encoded by roqR
3. dehydrohistidyltryptophyldiketopiperazine + prenyl diphosphate => roquefortine C + diphosphate (EC 2.5.1.-; RXN-16127)
   enzyme: dehydrohistidyltryptophyldiketopiperazine prenyltransferase, gene not recorded (protein roquefortine synthase)
   enzyme: dehydrohistidyltryptophyldiketopiperazine prenyltransferase [Penicillium chrysogenum], encoded by roqD
4. histidyltryptophyldiketopiperazine + prenyl diphosphate => roquefortine D + diphosphate (EC 2.5.1.-; RXN-16126)
   enzyme: histidyltryptophyldiketopiperazine prenyltransferase, gene not recorded (protein roquefortine synthase)
   enzyme: histidyltryptophyldiketopiperazine prenyltransferase [Penicillium chrysogenum], encoded by roqD
   follows step 1
5. roquefortine D + a reduced [NADPH-hemoprotein reductase] + oxygen => roquefortine C + an oxidized [NADPH-hemoprotein reductase] + 2 H2O (EC 1.14.19.-; RXN-16128)
   enzyme: roquefortine D oxidoreductase, gene not recorded (protein cytochrome P450 roquefortine oxidoreductase)
   enzyme: cytochrome P450 dependent roquefortine D oxidoreductase [Penicillium chrysogenum], encoded by roqR

Genes (3): roqA, roqR, roqD
